MNXR163947: reaction in the MetaNetX namespace

Reaction: H(+) (MNXM1) + NADPH (MNXM738702) + anaerobilin (MNXM818350) = NADP(+) (MNXM5) + beta-anaerubin (MNXM818381)
Mass and charge balanced.
Compounds:
- H(+) (MNXM1; mnx:PROTON), H, charge 1, SMILES [H+]
- NADPH (MNXM738702; chebi:57783), C21H26N7O17P3, charge -4, SMILES NC(=O)C1=CN([C@@H]2O[C@H](COP(=O)([O-])OP(=O)([O-])OC[C@H]3O[C@@H](N4C=NC5=C4N=CN=C5N)[C@H](OP(=O)([O-])[O-])[C@@H]3O)[C@@H](O)[C@H]2O)C=CC1
- anaerobilin (MNXM818350; metacycM:CPD-19710), C35H36N4O4, charge -2, SMILES C=CC1=CNC(/C=C2/N/C(=C/C3=C(CCC(=O)[O-])C(C)=C(/C=C4/N=C(C=C)C(C)=C4C=C)N3)C(CCC(=O)[O-])=C2C)=C1C
- NADP(+) (MNXM5; chebi:58349), C21H25N7O17P3, charge -3, SMILES NC(=O)C1=CC=C[N+]([C@@H]2O[C@H](COP(=O)([O-])OP(=O)([O-])OC[C@H]3O[C@@H](N4C=NC5=C4N=CN=C5N)[C@H](OP(=O)([O-])[O-])[C@@H]3O)[C@@H](O)[C@H]2O)=C1
- beta-anaerubin (MNXM818381; metacycM:CPD-19799), C35H38N4O4, charge -2, SMILES C=CC1=CNC(/C=C2/N/C(=C/C3=C(CCC(=O)[O-])C(C)=C(CC4N=C(C=C)C(C)=C4C=C)N3)C(CCC(=O)[O-])=C2C)=C1C
EC numbers: 1.3.1.M12

The same reaction in each source database:
- MetaCyc RXN-18464: beta-anaerubin + NADP+ <= anaerobilin + NADPH + H+
- ModelSEED rxn48412: NADP + beta-anaerubin = NADPH + H+ + (4Z,10Z,14E)-8,12-bis(2-carboxyethyl)-3,7,13,18-tetramethyl-1,2,17-trivinyl-23,24-dihydrobilin
